Lipopolysaccharides
Sinanodonta woodiana, Comparative Toxicogenomics Database, MeSH D008070

Lipopolysaccharides results in increased expression of mRNA:
- SOX2 (PMID 31889462)
